Operon: araJ
Organism: Escherichia coli K-12 MG1655
Source: RegulonDB 14.5
Location: 411297-412481, reverse strand
Promoter sequences: the transcription start is the capital letter

Genes in order:
1. araJ (b0396): putative transport protein AraJ

Transcription units:
- araJ, from promoter araJp (sigma70), start -48 from araJ, sequence gaatacagaggggcgaattatctcttggccttgctggtcgttatcctgcaagctatcactTtattggctacggtgattggt; activated by AraC-α-L-arabinopyranose, CRP-cyclic-AMP; repressed by CRP-cyclic-AMP. Unrated evidence, PMID 1744033.
